Type: synthetic organic, approved drug

Targets:
1. 5-HT1A receptor [HTR1A] (agonist; pKi 9.0; human; PMID 12177684)
2. 5-HT2A receptor [HTR2A] (antagonist; pKi 7.3; human; PMID 12177684)

Ligand: flibanserin